tetrahydrofolate biosynthesis I

Organisms with evidence: Solanum lycopersicum, Glycine max, Arabidopsis thaliana
Source: PlantCyc 17.0

Identifier: PWY-6614
Pathway class: Folate Biosynthesis
Part of: superpathway of tetrahydrofolate biosynthesis
Linked pathways: (7,8-dihydropterin-6-yl)methyl pyrophosphate -> 6-hydroxymethyl-dihydropterin pyrophosphate biosynthesis I
References: PMID 11001804, 11960743, 12644692, 3067148, 1916088, 12039964, 11752472, 405403, 11744531

Summary:
General Background Tetrahydrofolate (vitamin B9) and its derivatives, commonly termed folates, are essential cofactors that facilitate the transfer of one-carbon units from donor molecules into important biosynthetic pathways leading to methionine, purine, and pyrimidine biosynthesis. Folates also mediate the interconversion of serine and glycine, play a role in histidine catabolism [PMID 11001804], and in plants are also involved in photorespiration, amino acid metabolism and chloroplastic protein biosynthesis [PMID 11960743] [PMID 12644692]. Folates are abundant in green leaves, and folic acid was initially isolated from a large amount (four tons) of spinach leaves. The name folate is derived from the Latin folium (leaf) [PMID 3067148]. Folates are modified by the addition of glutamate moieties conjugated one to another via a series of γ-glutamyl links to form an oligo-γ-glutamyl tail. The polyglutamylated forms are usually preferred by the enzymes that use folates since the turnover rate of those compounds is markedly increased [PMID 9190084]. In addition, in eukaryotic cells the glutamylated forms of folate facilitate the retention of the vitamin within the cell and its subcellular compartments [PMID 1916088]. The product of this pathway, tetrahydropteroyl mono-L-glutamate (tetrahydropteroylmonoglutamate, H4PteGlu1, THF), is merely the parent structure of this large family of coenzymes. Members of the family differ in the oxidation state of the pteridine ring, the character of the one-carbon substituent at the N5 and N10 positions (see folate transformations I), and the number of conjugated glutamate residues (see folate polyglutamylation). About This Pathway This pathway for the de novo biosynthesis of folates is found in bacteria, fungi, and plants. Folates are tripartite molecules and are made up of a pterin, 4-aminobenzoate and L-glutamate moieties. The first two are synthesized from GTP and chorismate, respectively (see pathway 6-hydroxymethyl-dihydropterin diphosphate biosynthesis I for the biosynthesis of the former). The consecutive action of the FolK, FolP, FolC, and FolA enzymes finally produces the final product, tetrahydropteroyl mono-L-glutamate [PMID 12039964]. In plants the pterin moiety is formed from GTP in the cytosol, which couples to pABA (synthesized in plastids) in mitochondria followed by subsequent glutamylation and reduction steps which may take place in cytosol, mitochondria and plastids [PMID 11960743, 11752472]. The recent discovery that folylpolyglutamate synthases are present in cytosol, mitochondria and plastids with each of them encoded by a different gene in Arabidopsis thaliana [PMID 11752472] points to the fact that at least parts of the pathway can be carried out independently in those compartments. In addition to the de novo pathway, many organisms also possess salvage pathways that are used to re-synthesize tetrahydrofolate from breakdown products of folates in the cell, such as 5 or 10-formyl-tetrahydrofolate. About Folates In Animals While plants and many microorganisms can synthesize folate coenzymes by the de novo synthesis pathway, vertebrates are absolutely dependent on nutritional sources, making folate a vitamin. Food folates exist mainly as N5-methyl-tetrahydropteroyl mono-L-glutamate (5-methyl-H4PteGlun) and 10-formyl-tetrahydrofolate mono-L-glutamate (formyl-H4PteGlun) [PMID 405403]. Polyglutamyl folates are hydrolyzed to folylmonoglutamates by γ-glutamyl hydrolase, and metabolized within the enterocyte into 5-methyl-H4PteGlu1. This monoglutamyl folate coenzyme is the plasma form of the vitamin [PMID 13906633, 2736319], and is transported to peripheral tissues where it is demethylated by the vitamin B12-dependent folylpolyglutamate γ-glutamyl hydrolase to monoglutamyl tetrahydrofolate (H4PteGlu1). Insufficient supply of the vitamin in vertebrates leads to anemia in adults, and has been shown to cause neural tube malformation in human embryos [PMID 11744531]. In addition, folate defficiency has been linked to a number of other birth defects, several types of cancer, dementia, affective disorders, Down's syndrom, and serious conditions affecting pregnancy outcome (for a review, see [PMID 11001804]).

Reactions in order:
1. (7,8-dihydropterin-6-yl)methyl pyrophosphate + 4-aminobenzoate => 7,8-dihydropteroate + pyrophosphate (EC 2.5.1.15; H2PTEROATESYNTH-RXN)
   enzyme: hydroxymethyldihydropterin pyrophosphokinase/ dihydropteroate synthase [Arabidopsis thaliana], encoded by HPPK/DHPS2 (AT1G69190); located in cytosol; evidence: PMID 17289662. Note: The cDNA encoding a cytosolic form of the bifunctional hydroxymethyldihydropterin pyrophosphokinase/ dihydropteroate synthase (HPPK/DHPS) has been identified and characterized in Arabidopsis thaliana. The enzyme catalyzes two consecutive steps in the tetrahydrofolate biosynthetic pathway, i.e. the diphosphorylation of dihyropterin (HPPK activity) and the following incorporation of p-aminobenzoate (pABA) to finally form dihydropteroate (DHPS avtivity). The molecular function was confirmed by two lines of evidence, first the functional complementation of a yeast mutant and second by characterizing the recombinant protein expressed in and obtained from E. coli. This enzyme is located at a branchpoint of the tetrahydrofolate biosynthesis, therefore considered to have regulating impact on the pathway. The exclusive expression of the enzyme in the developing inflorescence indicates a function in sustaining the high rate of DNA synthesis during this process to boost folate supplies. In addition, a function related to oxidative stress has been proposed due to the decreased germination rate in the corresponding knock-out mutant seed during development. However, the in vivo function of the enzyme remains elusive as its mitochondrial counterpart (mitHPPK/DHPS - At4g3000) is considered to be sufficient to contribute to the folate biosynthesis. Therefore, the cytHPPK/DHPS is considered a unique feature in Arabidopsis probably created by a relatively recent gene duplication.
   enzyme: dihydropterin pyrophosphokinase/dihydropteroate  synthase [Pisum sativum], encoded by G-6819; activated by Mg2+; inhibited by 7,8-dihydropteroate (competitive), EDTA
2. L-glutamate + 7,8-dihydropteroate + ATP => H+ + 7,8-dihydrofolate monoglutamate + phosphate + ADP (EC 6.3.2.12; DIHYDROFOLATESYNTH-RXN)
   enzyme: dihydrofolate synthetase [Arabidopsis thaliana], encoded by DFA (AT5G41480); located in mitochondrial lumen; evidence: PMID 11752472. Note: The Arabidopsis genome was searched for sequences similar to dihydrofolate synthetase/folylpolyglutamate synthetase (DHFS/FPGS) signatures and four cDNA's were retrieved. The molecular functions of the cDNA's were tested by functional complementing mutant yeasts defect in either DHFS or FPGS activity. Protein extracts from the complemented yeast were used to confirm the specific function of the enzyme in vitro. One of the cDNA's, named AtDFA (At5g41480), encoded for the dihydrofolate synthetase (DHFS) in Arabidopsis thaliana catalyzing the conversion from 7,8-dihydropteroate to 7,8-dihydrofolate but did not exhibit any folypolylglutamate synthase activity. The mitochondrial location of the enzymes marks this compartment as the only one with a complete set of all enzymes involved in folate biosynthesis.
3. a 7,8-dihydrofolate + NADPH + H+ => a tetrahydrofolate + NADP+ (EC 1.5.1.3; DIHYDROFOLATEREDUCT-RXN)
   enzyme: dihydrofolate reductase [Pisum sativum], encoded by G-15526; inhibited by methotrexate; evidence: PMID 8621617. Note: The bifunctional dihydrofolate reductase (DHFR)/thymidylate synthase (TS) was purified to apparent homogeneity from pea mitochondria, which appears to be the major subcellular location for this enzyme. The TS-catalyzed reaction produces dihydrofolate, which is the immediate substrate for the DHFR. The polypeptide consists of two domains, one harboring the DHFR activity and the other one containing the TS activity. The spatial distinction has been proved using DHFR and TS specific inhibitors which did not affect the complementary enzyme activity. The DHFR expressed almost the same activity for both mono- and pentaglutamylated substrates. In contrast, TS affinity improved significantly with the increasing number of glutamate residues attached to the substrate. The cDNA encoding the enzyme has been isolated and sequenced (see UniProt entry Q8L6F0).
   enzyme: dihydrofolate reductase/thymidylate synthase [Pisum sativum], encoded by G-15526; inhibited by methotrexate; evidence: PMID 8621617. Note: The bifunctional dihydrofolate reductase (DHFR)/thymidylate synthase (TS) was purified to apparent homogeneity from pea mitochondria, which appears to be the major subcellular location for this enzyme. The TS-catalyzed reaction produces dihydrofolate, which is the immediate substrate for the DHFR. The polypeptide consists of two domains, one harboring the DHFR activity and the other one containing the TS activity. The spatial distinction has been proved using DHFR and TS specific inhibitors which did not affect the complementary enzyme activity. The DHFR expressed almost the same activity for both mono- and pentaglutamylated substrates. In contrast, TS affinity improved significantly with the increasing number of glutamate residues attached to the substrate. The cDNA encoding the enzyme has been isolated and sequenced (see UniProt entry Q8L6F0).
   enzyme: dihydrofolate reductase [Glycine max], encoded by DHFR-TS; evidence: PMID 7742362. Note: A cDNA clone was isolated from tissues of Glycine max. The cDNA was recombinantly expressed in E.coli, and the encoded protein has 530 amino acids. The protein has two domains, one is 30% identical to the human dihydrofolate reductase, the second domain is 60% identical to the eukaryotic thymidylate synthase. The soybean protein exists as a bifunctional enzyme.
   enzyme: dihydrofoalate reductase/thymidylate synthase [Glycine max], encoded by DHFR-TS; evidence: PMID 7742362. Note: A cDNA clone was isolated from tissues of Glycine max. The cDNA was recombinantly expressed in E.coli, and the encoded protein has 530 amino acids. The protein has two domains, one is 30% identical to the human dihydrofolate reductase, the second domain is 60% identical to the eukaryotic thymidylate synthase. The soybean protein exists as a bifunctional enzyme.

Genes (5): HPPK/DHPS2, G-6819, DFA, G-15526, DHFR-TS
